MNXR134399: R03951

Reaction: Precorrin 2 (MNXM1372007) + Ni(2+) (MNXM731950) = coenzyme F430 (MNXM726722)
Not balanced or not checked.
Compounds:
- Precorrin 2 (MNXM1372007; seedM:cpd01620), C42H40N4O16, charge -8, SMILES C[C@@]1(CC(=O)[O-])C2=NC(=CC3=N/C(=C\C4=C(CC(=O)[O-])C(CCC(=O)[O-])=C(CC5=C(CCC(=O)[O-])C(CC(=O)[O-])=C(C2)N5)N4)[C@@H](CCC(=O)[O-])[C@]3(C)CC(=O)[O-])[C@H]1CCC(=O)[O-]
- Ni(2+) (MNXM731950; chebi:49786), Ni, charge 2, SMILES [Ni+2]
- coenzyme F430 (MNXM726722; chebi:60540), C42H46N6NiO13, charge -4, SMILES C[C@@]12CC(=O)N[C@@]13C[C@H]1[C@@H](CCC(=O)[O-])[C@](C)(CC(N)=O)C4=[N+]1[Ni-2]15N6C(=CC(=[N+]31)[C@H]2CCC(=O)[O-])[C@@H](CC(=O)[O-])[C@H](CCC(=O)[O-])C6=C1C(=O)CC[C@@H]2C1=[N+]5[C@H](C4)[C@H]2CC(=O)[O-]

The same reaction in each source database:
- ModelSEED rxn02777 (R03951): Ni2+ + Precorrin 2 = Factor F430
